TRIM5 (tripartite motif containing 5)
Homo sapiens, CollecTRI

Content: signed transcription factor to target gene interactions collected from curated and text-mined resources

Activated targets (1):
- JUN (Jun proto-oncogene, AP-1 transcription factor subunit): GOA; PMID 23077300
